A human disease entry

Genes:
* (ECTOL1) FBN1 (fibrillin 1)
* (ECTOL2) ADAMTSL4 (ADAMTS like 4)

The disease described above: Ectopia lentis
KEGG disease H00662
Category: Congenital malformation

Ectopia lentis (EL) is defined as displacement or malposition of the crystalline lens of the eye and is inherited in either autosomal recessive or autosomal dominant manner. Subluxation of the lens is slowly progressive in the first two decades of life. EL may occur as an isolated form or as a part of disorders. Up to about 80% of Marfan syndrome (MFS) patients have bilateral EL. Several genes have been identified that may be involved in the development of nonsyndromic ectopia lentis. Variable expressivity of fibrillin (FBN1) mutations has been associated with autosomal dominant forms. Recently, mutations in ADAMTSL4 have been reported in families with isolated autosomal recessive ectopia lentis. It has been shown that ectopia lentis et pupillae is also caused by the mutation in ADAMTSL4.

Subgroups:
* Ectopia lentis et pupillae

Classification:
* Human diseases in ICD-11 classification > 20 Developmental anomalies > Structural developmental anomalies primarily affecting one body system > Structural developmental anomalies of the eye, eyelid or lacrimal apparatus > LA12  Structural developmental anomalies of lens or zonula

Comment:
* For Marfan syndrome, see H00653.

Cross-references:
* ICD-11: LA12.Y
* MeSH: D004479
* OMIM: 129600 225100 225200

References:
* Young TL. Ophthalmic genetics/inherited eye disease. Curr Opin Ophthalmol 14:296-303 (2003) doi:10.1097/00055735-200310000-00011
* Edwards MJ et al. Clinical and linkage study of a large family with simple ectopia lentis linked to FBN1. Am J Med Genet 53:65-71 (1994) PMID:7802039
* Ades LC et al. Ectopia lentis phenotypes and the FBN1 gene. Am J Med Genet A 126A:284-9 (2004) PMID:15054843 [ECTOL1]
* Ahram D et al. A homozygous mutation in ADAMTSL4 causes autosomal-recessive isolated ectopia lentis. Am J Hum Genet 84:274-8 (2009) PMID:19200529 [ECTOL2]
* Christensen AE et al. A novel ADAMTSL4 mutation in autosomal recessive ectopia lentis et pupillae. Invest Ophthalmol Vis Sci 51:6369-73 (2010) PMID:20702823 [Ectopia lentis et pupillae]
